2,2',4,4'-tetrabromodiphenyl ether
Sparus aurata, Comparative Toxicogenomics Database, MeSH C511295

Interactions in context:
- 2,2',4,4'-tetrabromodiphenyl ether inhibits the reaction [Triiodothyronine binds to TTR protein] (PMID 17553549)
- 2,2',4,4'-tetrabromodiphenyl ether metabolite inhibits the reaction [Triiodothyronine binds to TTR protein] (PMID 17553549)
